Automatic matches of the figure's words to Homo sapiens gene names (unchecked): POR, RHO, MTOR, EPO

Caption: Representation of DEGs in major signal transduction pathways, in 5a treated cells. The color code denotes over-representation of that pathway by DEGs. FDR represents the corrected over-representation probability. Color scale denotes the proportion of entities identified among the total entities enriched in a pathway (Image generated via the reactome pathway analysis tool; https://reactome.org/PathwayBrowser/).
Paper: Battling Glioblastoma: A Novel Tyrosine Kinase Inhibitor with Multi-Dimensional Anti-Tumor Effect (Running Title: Cancer Cells Death Signalling Activation). Anisha Viswanathan, et al. Cells. 2019 Dec;8(12):1624. PMC6953096, F4
Pathway figure: Representation of DEGs in major signal transduction pathways, in 5a treated cells
